MNXR109746: R05664

Reaction: 2 H(+) (MNXM1) + 3-methylbenzoate (MNXM4661) + NADPH (MNXM738702) = 3-methylbenzaldehyde (MNXM4040) + NADP(+) (MNXM5) + H2O (WATER)
Mass and charge balanced.
Compounds:
- H(+) (MNXM1; mnx:PROTON), H, charge 1, SMILES [H+]
- 3-methylbenzoate (MNXM4661; chebi:28795), C8H7O2, charge -1, SMILES CC1=CC(C(=O)[O-])=CC=C1
- NADPH (MNXM738702; chebi:57783), C21H26N7O17P3, charge -4, SMILES NC(=O)C1=CN([C@@H]2O[C@H](COP(=O)([O-])OP(=O)([O-])OC[C@H]3O[C@@H](N4C=NC5=C4N=CN=C5N)[C@H](OP(=O)([O-])[O-])[C@@H]3O)[C@@H](O)[C@H]2O)C=CC1
- 3-methylbenzaldehyde (MNXM4040; chebi:28476), C8H8O, charge 0, SMILES CC1=CC(C=O)=CC=C1
- NADP(+) (MNXM5; chebi:58349), C21H25N7O17P3, charge -3, SMILES NC(=O)C1=CC=C[N+]([C@@H]2O[C@H](COP(=O)([O-])OP(=O)([O-])OC[C@H]3O[C@@H](N4C=NC5=C4N=CN=C5N)[C@H](OP(=O)([O-])[O-])[C@@H]3O)[C@@H](O)[C@H]2O)=C1
- H2O (WATER; mnx:WATER), H2O, charge 0, SMILES [H]O[H]
EC numbers: 1.2.1.28 (benzaldehyde dehydrogenase (NAD(+))); 1.2.1.7 (benzaldehyde dehydrogenase (NADP(+)))

The same reaction in each source database:
- KEGG R05664: 3-Methylbenzaldehyde + NADP+ + H2O <=> m-Methylbenzoate + NADPH + H+
- ModelSEED rxn03935 (R05664): H2O + NADP + m-Tolualdehyde = NADPH + 2 H+ + m-toluate
